Data on one enzyme class from the literature (BRENDA) (part 4 of 7)
Reaction and mechanism in Rattus norvegicus: ATP + [pyruvate dehydrogenase (acetyl-transferring)] = ADP + [pyruvate dehydrogenase (acetyl-transferring)] phosphate (molecular modeling of the catalytic domain, structure) [Bowker-Kinley 1999]; ATP + [pyruvate dehydrogenase (acetyl-transferring)] = ADP + [pyruvate dehydrogenase (acetyl-transferring)] phosphate (mechanism) [Steussy 2001]; ATP + [pyruvate dehydrogenase (acetyl-transferring)] = ADP + [pyruvate dehydrogenase (acetyl-transferring)] phosphate (structure of the nucleotide binding pocket with responsible His115 residue and of the catalytic site) [Steussy 2001]
Natural substrates and products in Rattus norvegicus: ATP + [pyruvate dehydrogenase (lipoamide)] => ADP + [pyruvate dehydrogenase (lipoamide)] phosphate (catalyzes inactivation through phosphorylation of pyruvate dehydrogenase complex EC 1.2.4.1) [Sheu 1984, Priestman 1992, Popov 1997, Aicher 1999, Bowker-Kinley 1999, Sugden 2000, Mann 2000, Roche 2001, Korotchkina 2001, Boulatnikov 2003, Holness 2003, Roche 2003, Popov 1994]; ATP + [pyruvate dehydrogenase (lipoamide)] => ADP + [pyruvate dehydrogenase (lipoamide)] phosphate (enzyme regulation in the heart depends on thyroid hormone and lipid status) [Sugden 2000]; ATP + [pyruvate dehydrogenase (lipoamide)] => ADP + [pyruvate dehydrogenase (lipoamide)] phosphate (enzyme regulates glucose oxidation by pyruvate dehydrogenase complex, isozyme PDHK1 is of more potential importance in adult heart than the other isozymes) [Sugden 2000]; ATP + [pyruvate dehydrogenase (lipoamide)] => ADP + [pyruvate dehydrogenase (lipoamide)] phosphate (tissue-specific regulation of the pyruvate dehydrogenase complex in order to adjust glucose consumption) [Roche 2001, Holness 2003, Roche 2003]; ATP + [pyruvate dehydrogenase (lipoamide)] => ADP + [pyruvate dehydrogenase (lipoamide)] phosphate [Steussy 2001]; ATP + [pyruvate dehydrogenase (lipoamide)] => ADP + [pyruvate dehydrogenase (lipoamide)] phosphate (high-fat feeding increases the expression of isozyme PDK2, but not of PDK4, hyperthyroidism increases the expression of both isozymes, physiological implications) [Holness 2003, Roche 2003]; ATP + [pyruvate dehydrogenase (lipoamide)] => ADP + [pyruvate dehydrogenase (lipoamide)] phosphate (the enzyme is the primary regulator of flux through the mitochondrial pyruvate dehydrogenase complex) [Roche 2003]; PDK4 is critically important in the starved state because it helps prevent hypoglycemia, the enzyme is part of the pyruvate dehydrogenase complex PDC, complex regulation and the molecular mechanisms [Kwon 2004]; regulation of pyruvate dehydrogenase kinase expression by the farnesoid X receptor, mechanism [Savkur 2005]; ATP + pyruvate dehydrogenase -> ADP + phosphorylated pyruvate dehydrogenase (PDHK plays a key role in controlling the balance between glucose and lipid oxidation according to substrate supply, PDHK inhibition leads to increased PDH activity increasing glucose oxidation) [Mayers 2005]; ATP + pyruvate dehydrogenase -> ADP + phosphorylated pyruvate dehydrogenase [Korotchkina 2004]; ATP + pyruvate dehydrogenase -> ADP + phosphorylated pyruvate dehydrogenase (phosphorylation by PDK inhibits the pyruvate dehydrogenase complex, PDK plays a regulatory role in glucose metabolism, PDK4 expression is regulated by hepatic nuclear factor 4 and peroxisome proliferator-activated receptor gamma coactivator, PGC-1alpha) [Ma 2005]
Natural substrates and products in Rattus norvegicus: ATP + pyruvate dehydrogenase complex -> ADP + phosphorylated pyruvate dehydrogenase complex [Tuganova 2007]; PDC activation also triggers apoptosis in cancer cells that selectively convert glucose to lactate, regulation of the pyruvate dehydrogenase complex, PDK4 overexpression in association with type I diabetes [Roche 2007]; ATP + [pyruvate dehydrogenase (acetyl-transferring)] -> ADP + [pyruvate dehydrogenase (acetyl-transferring)] phosphate [Krus 2010]
Substrates and products in Rattus norvegicus: ATP + [pyruvate dehydrogenase (lipoamide)] => ADP + [pyruvate dehydrogenase (lipoamide)] phosphate [Sheu 1984, Priestman 1992, Popov 1997, Aicher 1999, Bowker-Kinley 1999, Sugden 2000, Roche 2001, Holness 2003, Popov 1994]; ATP + Ac-YHGHSMSDPGVSYR -> ADP + [Ac-YHGHSMSDPGVSYR]phosphate (recombinant enzyme) [Mann 2000]; ATP + Ac-YHGHSMSDPGVSYR -> ADP + [Ac-YHGHSMSDPGVSYR]phosphate (synthetic peptide substrate) [Mann 2000]; ATP + [pyruvate dehydrogenase (lipoamide)] => ADP + [pyruvate dehydrogenase (lipoamide)] phosphate (pyruvate dehydrogenase complex substrate is inactivated by ATP-dependent phosphorylation of 3 serine residues on the E1 subunit) [Mann 2000, Korotchkina 2001, Roche 2003]; performs autophosphorylation [Mann 2000]; ATP + [pyruvate dehydrogenase (lipoamide)] => ADP + [pyruvate dehydrogenase (lipoamide)] phosphate (the 3 serine phosphorylation sites of the E1 subunit are specifically and with different activity phosphorylated by the 4 isozymes, overview: site 1 is preferably utilized by PDK2, site 2 by PDK3, and site 3 is exclusively utilized by PDK1) [Korotchkina 2001]; activity depends on the buffer system, the reduction status of the lipoyl groups and on the serine phosphorylation site of the E1 subunit of the pyruvate dehydrogenase complex used as substrate [Korotchkina 2001]; ATP + [pyruvate dehydrogenase (lipoamide)] => ADP + [pyruvate dehydrogenase (lipoamide)] phosphate (recombinant hybrid enzyme of PDK1 and PDK2 phosphorylates site 3 with lower activity than the PDK1 homodimer) [Boulatnikov 2003]; ATP + [pyruvate dehydrogenase (lipoamide)] => ADP + [pyruvate dehydrogenase (lipoamide)] phosphate (serine phosphorylation site 3 of subunit E1 is exclusively phosphorylated by isozyme PDK1, not by PDK2, which prefers site 1 over site 2) [Boulatnikov 2003]; binding of homodimers of PDK1 and PDK2, respectively and the heterodimer of PDK1+PDK2 to the pyruvate dehydrogenase complex via dihydrolipoyl transacetylase [Boulatnikov 2003]; ATP + pyruvate dehydrogenase -> ADP + phosphorylated pyruvate dehydrogenase (PDH inactivation by phosphorylation at serine residues of the E1alpha component of the complex) [Kwon 2004]; ATP + pyruvate dehydrogenase -> ADP + phosphorylated pyruvate dehydrogenase (phosphorylation of 3 serine residues of the E2 domain, isozyme-specific activity) [Mayers 2005]; ATP + pyruvate dehydrogenase -> ADP + phosphorylated pyruvate dehydrogenase (PDK activity as component of the pyruvate dehydrogenase complex PDC binding the lipoyl domain of E2) [Korotchkina 2004]
Substrates and products in Rattus norvegicus: ATP + pyruvate dehydrogenase -> ADP + phosphorylated pyruvate dehydrogenase [Ma 2005]; ATP + pyruvate dehydrogenase complex -> ADP + phosphorylated pyruvate dehydrogenase complex (PDHK2 is an integral component of pyruvate dehydrogenase complex tightly bound to the inner lipoyl-bearing domains L2 of the dihydrolipoyl transacetylase component E2 of pyruvate dehydrogenase complex) [Tuganova 2007]; modelling of the molecular mechanisms of recognition of the inner lipoyl-bearing domain of dihydrolipoyl transacetylase and of the blood glucose-lowering compound AZD7545 by pyruvate dehydrogenase kinase 2, residues L140, K173, I176, E179 are essential for recognition, and to a lesser extent also D164, D172, and A174, PDHK2 residues forming interfaces with L2, i.e. K17, P22, F31, F44, R372, and K391, are also critical for the maintenance of enhanced PDHK2 activity in the E2-bound state [Tuganova 2007]; PD kinase isozymes PDK1, PDK2, PDK3 and PDK4, reduce the active form of pyruvate dehydrogenase complex, PDC, via binding to the inner lipoyl domain L2 of the dihydrolipoyl acetyltransferase E2, PDK rapidly access their E2-bound PD substrate. The E2-enhanced activity of the widely distributed PDK2 is limited by dissociation of ADP from its C-terminal catalytic domain, and this is further slowed by pyruvate binding to the N-terminal regulatory domain, via the reverse of the PDC reaction, NADH and acetyl-CoA reductively acetylate lipoyl group of L2, which binds to the R domain and stimulates PDK2 activity by speeding up ADP dissociation, overall reaction of the pyruvate dehydrogenase complex, overview [Roche 2007]; ATP + pyruvate dehydrogenase -> ADP + phosphorylated pyruvate dehydrogenase (Kd for ATP is 2.5 micromol, for ADP 10.6 micromol and for dichloroacetate 226 micromol) [Klyuyeva 2008]
Cofactors in Rattus norvegicus: ATP (dependent on) [Sheu 1984, Priestman 1992, Popov 1997, Aicher 1999, Bowker-Kinley 1999, Sugden 2000, Mann 2000, Roche 2001, Korotchkina 2001, Boulatnikov 2003, Holness 2003, Roche 2003, Popov 1994]; ATP [Mayers 2005, Korotchkina 2004, Ma 2005, Tuganova 2007, Roche 2007, Krus 2010, Piao 2013]
Metals and ions in Rattus norvegicus: divalent cations (requirement) [Sheu 1984]; Mg2+ (requirement) [Priestman 1992, Bowker-Kinley 1999, Roche 2001]; Mg2+ [Popov 1997, Korotchkina 2001, Boulatnikov 2003, Popov 1994, Korotchkina 2004, Tuganova 2007, Bajotto 2006]; Cl- (activates) [Roche 2007]; K+ (activates, the Km for ATP is decreased and ADP inhibition is enhanced by elevating K+ ion levels, ligand-induced changes in K+ binding, overview) [Roche 2007]; Mg2+ (activates) [Roche 2007]; phosphate (activates) [Roche 2007]
Activators (+) in Rattus norvegicus: acetyl-CoA (involved in the regulation of enzyme activity regulating pyruvate dehydrogenase complex) [Popov 1997]; dihydrolipoyl transacetylase [Popov 1997]; NADH (involved in the regulation of enzyme activity regulating pyruvate dehydrogenase complex) [Popov 1997]; Lipid (selective increase in amount of isozyme PDHK4 protein in both hyperthyroidism and high-fat feeding) [Sugden 2000]; Thyroid hormones (selective increase in amount of isozyme PDHK4 protein in both hyperthyroidism and high-fat feeding) [Sugden 2000]; dihydrolipoyl transacetylase (requirement) [Mann 2000]; acetyl-CoA [Roche 2001, Roche 2003]; dibutyryl cAMP (in muscle, reversed by insulin) [Roche 2001]; dihydrolipoyl transacetylase (degree of interaction and mechanism differ for the 4 different isozymes) [Roche 2001, Korotchkina 2001, Roche 2003]; Lipid (in muscle, reversed by insulin) [Roche 2001]; NADH [Roche 2001, Roche 2003]; Octanoate (in muscle, reversed by insulin) [Roche 2001]; WY-14,643 (activator of peroxisome proliferator-activated receptor-alpha) [Roche 2001, Holness 2003]; WY-14,643 (in gastrocnemius muscle, specifically increases PDK4 expression) [Roche 2001]; dihydrolipoyl transacetylase (activation in presence of a binding protein, referred to as dihydrolipoamide dehydrogenase-binding protein) [Korotchkina 2001]; dihydrolipoyl transacetylase (activation depends on the buffer system, the isozyme and the reduction status of the lipoyl groups) [Korotchkina 2001]; dihydrolipoyl transacetylase (isozyme PDK2, activation mechanism, binding structure) [Steussy 2001]; Lipid (enhance expression of hepatic isozyme PDK2 during high-fat feeding) [Holness 2003]; during hyperthyroidism, the expression of hepatic isozymes PDK2 and PDK4 is increased [Holness 2003]; starvation increases expression of isozyme PDK4 [Holness 2003, Roche 2003]; peroxisome proliferator-activated receptor-alpha (involved in mechanism to enhance expression of isozyme PDK4, but not isozyme PDK2, during starvation) [Holness 2003]; WY-14,643 (in liver, specifically increases PDK4 expression) [Holness 2003]; dihydrolipoyl transacetylase (dynamic, effector-modified interactions of the regulatory isozymes with the flexibly held outer domains of the core-forming dihydrolipoyl acetyl transferase component of pyruvate dehydrogenase complex to adapt the complex activity, regulatory mechanism) [Roche 2003]; glucocorticoids and insulin regulate the basal expression level of PDK4, starvation and diabetes mellitus increase PDK4 expression in most tissues, no effects by dexamethasone [Kwon 2004]
Activators (+) in Rattus norvegicus: glucocorticoids and farnesoid X receptor agonists, dexamethasone or WY14643, stimulate PDK4 expression in hepatoma cells in vitro [Savkur 2005]; the enzyme is stimulated by reduction or reduction/acetylation of the lipoyl moieties of pyruvate dehydrogenase complex component E2 [Korotchkina 2004]; PDK4 expression is induced by hepatic nuclear factor 4, HNF4, determination of binding sites on the PDK4 promoter [Ma 2005]; E2-dependent PDHK2 activation, molecular modeling and mechanism [Tuganova 2007]; acetyl-CoA (stimulation by acetyl-CoA requires both K+ and at least one anion, phosphate or chloride, mechanisms for stimulation of PDK2, via the reverse of the PDC reaction, NADH and acetyl-CoA reductively acetylate lipoyl group of L2, which binds to the R domain and stimulates PDK2 activity by speeding up ADP dissociation, overview) [Roche 2007]; NADH (stimulation by NADH requires both K+ and at least one anion, phosphate or chloride, mechanisms for stimulation of PDK2, via the reverse of the PDC reaction, NADH and acetyl-CoA reductively acetylate lipoyl group of L2, which binds to the R domain and stimulates PDK2 activity by speeding up ADP dissociation, overview) [Roche 2007]; expression of isozymes PDK2 and PDK4 is induced by free fatty acids, overview [Bajotto 2006]
Inhibitors (-) in Rattus norvegicus: Dichloroacetate [Sheu 1984, Mann 2000, Roche 2001, Hurd 2012]; pyruvate [Sheu 1984, Roche 2001, Roche 2007]; Dichloroacetate (potent and highly specific synthetic allosteric inhibitor mimicking pyruvate, inhibition mechanism) [Popov 1997]; oximes of triterpenes (with 17beta hydroxyl and abietane derivatives, several, overview) [Aicher 1999]; ADP (competitive to ATP; isozyme PDK2, wild-type and mutants G284A and G319A) [Bowker-Kinley 1999]; pyruvate (isozyme PDHK4 is less sensitive than PDHK1 and PDHK2) [Sugden 2000]; (R)-3,3,3-trifluoro-2-hydroxy-2-methylpropioamide (strong inhibition, isozymes PDK1 and PDK2, inhibition mechanism) [Mann 2000]; adenosine 5'-[beta,gamma,imido]triphosphate (isozymes PDK1 and PDK2, inhibition mechanism) [Mann 2000]; dichloroacetophenone (isozymes PDK1 and PDK2, inhibition mechanism) [Mann 2000]; lactone derivative of dichloroacetophenone (isozymes PDK1 and PDK2, inhibition mechanism) [Mann 2000]; triterpenes (isozymes PDK1 and PDK2, inhibition mechanism) [Mann 2000]; ADP (synergism with pyruvate) [Roche 2001, Roche 2003]; ADP (recombinant homodimers of PDK1 and PDK2 and heterodimers of PDK1 + PDK2, synergism with dichloroacetate; recombinant homodimers of PDK1 and PDK2 and heterodimers of PDK1 + PDK2, synergism with dichloroacetate) [Boulatnikov 2003]; Dichloroacetate (recombinant homodimers of PDK1 and PDK2 and heterodimers of PDK1 + PDK2, synergism with dichloroacetate; recombinant homodimers of PDK1 and PDK2 and heterodimers of PDK1 + PDK2, synergism with dichloroacetate) [Boulatnikov 2003]; pyruvate (very weak inhibition) [Roche 2003]; Dichloroacetate (highly specific) [Popov 1994]; AZD7545 (noncompetitive to ATP, IC50 values for isozymes PDHK1, PDHK2, and PDHK4) [Mayers 2005]; compound K (noncompetitive to ATP, IC50 values for isozymes PDHK1, PDHK2, and PDHK4) [Mayers 2005]; Dichloroacetate (noncompetitive to ATP) [Mayers 2005]; isozyme-specific inhibition by AZD7545 analogues [Mayers 2005]; ADP (product inhibition, synergistic with pyruvate) [Korotchkina 2004]; dihydrolipoic acid (inhibits the activity of PDK1 towards the reconstituted PD complex, inhibition mechanism) [Korotchkina 2004]; Pyruvamide (inhibition of isozymes PDK1, PDK2, and PDK4) [Korotchkina 2004]; pyruvate (product inhibition, synergistic with ADP) [Korotchkina 2004]; R-lipoic acid (inhibits isozymes PDK1, PDK2, and PDK4 activities in the reconstituted PD complex and towards E1 alone, inhibition mechanism, overview) [Korotchkina 2004]
Inhibitors (-) in Rattus norvegicus: S-lipoic acid (inhibits isozymes PDK1, PDK2, and PDK4 activities in the reconstituted PD complex and towards E1 alone, inhibition mechanism, overview) [Korotchkina 2004]; AZD7545 (compound AZD7545 disrupts the interactions between PDHK2 and L2 and thereby inhibits PDHK2 activity) [Tuganova 2007]; ADP [Roche 2007]; AZD7545 (an amide of trifluoro-2-hydroxy-2-methylpropionic acid, a tight binding inhibitor) [Roche 2007]; compound K (an amide of trifluoro-2-hydroxy-2-methylpropionic acid, a tight binding inhibitor) [Roche 2007]; PDK2 inhibition mechanism, overview [Roche 2007]; Nov3r (an amide of trifluoro-2-hydroxy-2-methylpropionic acid, a tight binding inhibitor, a mimic of the acetyl-dihydrolipoyl group, inhibits PDK2) [Roche 2007]; H2O2 (PDHK2 activity is inhibited by low levels of hydrogen peroxide generated by the respiratory chain via reversible oxidation of Cys45 and Cys392 on PDHK2) [Hurd 2012]; menadione (PDHK2 activity is inhibited via reversible oxidation of Cys45 and Cys392 on PDHK2) [Hurd 2012]; Dichloroacetate (the PDK inhibitor restores pyruvate dehydrogenae activity and enhances glucose oxidation with beneficial molecular effects, i.e. downregulation of FOXO-1 and PDK4, and functional improvement,i.e. enhanced right ventricular function and exercise capacity) [Piao 2013]
Ki in Rattus norvegicus: 0.2 mM for Dichloroacetate (pH 7.4, 37°C) [Popov 1997]; 0.2 mM for ADP (37°C, recombinant isozyme PDK2 wild-type) [Bowker-Kinley 1999]; 0.3 mM for ADP (37°C, recombinant mutant G284A of isozyme PDK2) [Bowker-Kinley 1999]; 1.6 mM for ADP (37°C, recombinant mutant G319A of isozyme PDK2) [Bowker-Kinley 1999]; 0.2 mM for Dichloroacetate (isozyme PDHK2, 30°C) [Mayers 2005]; 0.5 mM for Dichloroacetate (isozyme PDHK4, 30°C) [Mayers 2005]; 1 mM for Dichloroacetate (isozyme PDHK1, 30°C) [Mayers 2005]
KM in Rattus norvegicus: 0.016 mM for ATP (37°C, recombinant isozyme PDK2 wild-type) [Bowker-Kinley 1999]; 0.028 mM for ATP (37°C, recombinant mutant G284A of isozyme PDK2) [Bowker-Kinley 1999]; 1.5 mM for ATP (37°C, recombinant mutant G319A of isozyme PDK2) [Bowker-Kinley 1999]; 0.007 mM for ATP (recombinant His-tagged isozyme PDK2, 37°C, pH 7.8) [Boulatnikov 2003]; 0.034 mM for ATP (recombinant His-tagged isozyme PDK1, 37°C, pH 7.8) [Boulatnikov 2003]; binding of wild-type and mutant PDHK2 proteins to the unaltered L2 domain, kinetics [Tuganova 2007]
kcat in Rattus norvegicus: 0.0383 s-1 for [Pyruvate dehydrogenase (lipoamide)] (phosphorylation site 3 of subunit E1, isozyme PDK1, pH 7.0, 30°C) [Korotchkina 2001]; 0.0933 s-1 for [Pyruvate dehydrogenase (lipoamide)] (phosphorylation site 2 of subunit E1, isozyme PDK3, pH 7.0, 30°C) [Korotchkina 2001]; 0.108 s-1 for [Pyruvate dehydrogenase (lipoamide)] (phosphorylation site 2 of subunit E1, isozyme PDK4, pH 7.0, 30°C) [Korotchkina 2001]; 0.11 s-1 for [Pyruvate dehydrogenase (lipoamide)] (phosphorylation site 1 of subunit E1, isozyme PDK1, pH 7.0, 30°C) [Korotchkina 2001]; 0.277 s-1 for [Pyruvate dehydrogenase (lipoamide)] (phosphorylation site 1 of subunit E1, isozyme PDK2, pH 7.0, 30°C) [Korotchkina 2001]
Specific activity in Rattus norvegicus: 0.276 µmol/min/mg (fed rat, purified enzyme) [Priestman 1992]; 1.24 µmol/min/mg (starved rat, purified enzyme) [Priestman 1992]; activity depends on the buffer system, the reduction status of the lipoyl groups and on the serine phosphorylation site of the E1 subunit of the pyruvate dehydrogenase complex used as substrate [Korotchkina 2001]; PDH activity in zucker diabetic fatty rats, i.e. ZDF rats, as indicator for the degree of PDHK inhibition [Mayers 2005]; 0.027 µmol/min/mg (PDK2 activity with E1) [Korotchkina 2004]; 0.031 µmol/min/mg (PDK1 activity with E1) [Korotchkina 2004]; 0.032 µmol/min/mg (PDK4 activity with E1) [Korotchkina 2004]; 0.038 µmol/min/mg (PDK4 activity with reconstituted PDC) [Korotchkina 2004]; 0.056 µmol/min/mg (PDK1 activity with reconstituted PDC) [Korotchkina 2004]; 0.087 µmol/min/mg (PDK2 activity with reconstituted PDC) [Korotchkina 2004]; 0.045 µmol/min/mg (PDHK2 mutant T302A) [Klyuyeva 2008]; 0.17 µmol/min/mg (PDHK2 mutant R250A) [Klyuyeva 2008]; 0.46 µmol/min/mg (PDHK2 mutant Y320F) [Klyuyeva 2008]; 0.53 µmol/min/mg (wild type PDHK2) [Klyuyeva 2008]
Function in Rattus norvegicus: physiological function (phosphorylation (activation) of pyruvate dehydrogenase) [Klyuyeva 2008]; malfunction (knockdown of PDH kinase 1 does not affect basal insulin secretion but, remarkably, insulin secretion in response to 16.7 mM glucose increases more vigorously than in negative control cells. The metabolite profile of cells with PDH kinase 1 knockdown is significantly different from that of the control cells, expecially the tricarboxylic acid cycle intermediates malate, fumarate and 2-oxoglutarate, overview) [Krus 2010]; metabolism (metabolic profiling and glucose-stimulated insulin secretion in pancreatic beta cells with and without knockdown of the enzyme, overview) [Krus 2010]; physiological function (regulation of Pdk4 gene expression by the CCAAT/enhancer-binding protein beta, i.e. C/EBPbeta, which modulates the expression of multiple hepatic genes including those involved in metabolism, development, and inflammation. C/EBPbeta induces Pdk4 gene expression and decreases pyruvate dehydrogenase complex activity, and it participates in the T3 induction of the Cpt1a and Pdk4 genes, overview) [Attia 2011]; malfunction (enzyme inhibition results in increased pyruvate dehydrogenase complex activity. Oxidation of Cys45 or Cys392 inhibits PDHK2 activity. Dimer formation is not essential for PDHK2 inactivation via Cys392 oxidation, although it may potentiate it) [Hurd 2012]; metabolism (PDHK2 is responsible for short-term metabolic responses) [Hurd 2012]; malfunction (wild-type mouse primary cortical neurons treated with amyloid beta peptide or cortical tissue extracts from 12-month-old APPswe/PS1dE9 transgenic mice show decreased expression of lactate dehydrogenase A and PDK1 when compared with controls) [Newington 2012]; overexpression of lactate dehydrogenase A or PDK1 in the B12 central nervous system cell line confers resistance to amyloid beta, H2O2, and staurosporine. Increased survival in cells overexpressing lactate dehydrogenase A or PDK1. Increased survival in cells overexpressing LDHA or PDK1 is associated with decreased mitochondrial membrane potential [Newington 2012]; physiological function (PDK1 phosphorylates and inhibits pyruvate dehydrogenase, an enzyme responsible for the conversion of pyruvate to acetyl-CoA) [Newington 2012]; malfunction (FOXO1-mediated upregulation of pyruvate dehydrogenase kinase-4 decreases glucose oxidation and impairs right ventricular function in pulmonary hypertension, overview. The bioenergetic impairment and right ventricular dysfunction can be reversed by dichloroacetate) [Piao 2013]
Function in Rattus norvegicus: physiological function (expression of PDK4 is regulated by its regulatory transcription factor, FOXO1. FOXO1-mediated upregulation of pyruvate dehydrogenase kinase-4. Pyruvate dehydrogenase kinase is activated in right ventricular hypertrophy, causing an increase in glycolysis relative to glucose oxidation that impairs right ventricular function. Chronic dichloroacetate inhibits FOXO1-induced PDK4 upregulation and restores gluccoe oxidation) [Piao 2013]
Expression in Rattus norvegicus: down-regulated (Pdk4 gene expression is inhibited by insulin. Knockdown of C/EBPbeta reduces Pdk4 gene expression and decreases the T3 induction of PDK4 in primary hepatocytes) [Attia 2011]; up-regulated (C/EBPbeta induces Pdk4 gene expression and increases PDK4 promoter activity, and decreases pyruvate dehydrogenase complex activity. Binding of C/EBPbeta via its sequence elements localized between -634 to -626 and -96 to -87. Pdk4 is also induced by thyroid hormone T3, glucocorticoids, retinoic acid, and long chain fatty acids. The peroxisome proliferator-activated receptor gamma coactivator PGC-1alpha enhances the T3 induction of the Pdk4 expression) [Attia 2011]; up-regulated (FOXO1-mediated 4fold upregulation of pyruvate dehydrogenase kinase-4. Pyruvate dehydrogenase kinase is activated in right ventricular hypertrophy, causing an increase in glycolysis relative to glucose oxidation that impairs right ventricular function. Chronic dichloroacetate inhibits FOXO1-induced PDK4 upregulation and restores gluccoe oxidation) [Piao 2013]
Localisation in Rattus norvegicus: mitochondrion [Priestman 1992, Sugden 2000, Steussy 2001, Boulatnikov 2003, Roche 2003, Ma 2005, Tuganova 2007, Roche 2007, Hurd 2012, Newington 2012]; mitochondrial matrix [Krus 2010]
Source tissue in Rattus norvegicus: brain (higher activity in cerebral cortex and hippocampus than in hypothalamus, pons, medulla and olfactory bulbs) [Sheu 1984]; cerebral cortex [Sheu 1984]; hippocampus [Sheu 1984]; liver [Priestman 1992, Roche 2001, Mayers 2005, Ma 2005, Attia 2011]; heart [Aicher 1999, Roche 2001, Roche 2003, Popov 1994, Mayers 2005, Roche 2007, Hurd 2012, Piao 2013]; muscle [Aicher 1999]; heart (developing and adult heart, the latter contains 3 isozymes: PDHK1, PDHK2 and PDHK4, clear differences in protein expression patterns of the isoforms dependent on developmental stage, overview) [Sugden 2000]; selective increase in amount of isozyme PDHK4 protein in both hyperthyroidism and high-fat feeding [Sugden 2000]; brain [Roche 2001, Newington 2012]; gastrocnemius (overexpression of isozyme PDK4 during starvation or diabetes, reversible by insulin) [Roche 2001]; kidney [Roche 2001, Roche 2003, Mayers 2005, Attia 2011]; tissue-specific expression, regulation mechanisms [Roche 2001, Korotchkina 2001]; liver (a complex signalling mechanism mediates the regulation of the isozymes PDK2 and PDK4 in response to the feeding status of the organism, overview) [Holness 2003]; hepatoma cell (PDK4) [Kwon 2004]; kidney (PDK2) [Kwon 2004]; L-6 myoblast cell (muscle cell) [Kwon 2004]; liver (PDK2) [Kwon 2004]; starvation and diabetes mellitus increase PDK4 expression in most tissues, PDK2 especially in liver and kidney [Kwon 2004]; Morris hepatoma 7800C1 cell [Kwon 2004]; skeletal muscle [Kwon 2004, Mayers 2005]; H4IIE cell (hepatoma cell line, determination of PDK4 expression level in presence or absence of farnesoid X receptor agonists) [Savkur 2005]; hepatoma cell [Savkur 2005]; tissue-specific isozyme distribution [Mayers 2005]; pancreatic beta cell [Mayers 2005, Krus 2010]; tibialis anterior [Mayers 2005]; hepatocyte (primary) [Ma 2005, Attia 2011]; myocyte (cardiac) [Ma 2005]; adipose tissue (mainly isozyme PDK2) [Roche 2007]; liver (isozymes PDK2 and PDK4, obese Zucker rats show levels of expression of PDK2 and PDK4 in liver and skeletal muscle similar to those found in lean rats) [Roche 2007]; skeletal muscle (isozymes PDK2 and PDK4, obese Zucker rats show levels of expression of PDK2 and PDK4 in liver and skeletal muscle similar to those found in lean rats) [Roche 2007]; liver (isozymes PDK2 and PDK4 expression analysis in liver at different developmental stages in diabetic and healthy, starved or fed, rats, overview) [Bajotto 2006]; INS-1 832/13 cell [Krus 2010]
Source tissue in Rattus norvegicus: brown adipose tissue [Attia 2011]; B-12 cell [Newington 2012]; neuron [Newington 2012]; lung [Piao 2013]
Post-translational modification in Rattus norvegicus: phosphoprotein (PDK2 performs autophosphorylation in presence of R-lipoic acid) [Korotchkina 2004]
Variants in Rattus norvegicus: D282A (isozyme PDK2, site-directed mutagenesis, mutation of conserved amino acid, no activity, not able to bind ATP but the protein substrate) [Bowker-Kinley 1999]; G284A (isozyme PDK2, site-directed mutagenesis, mutation of conserved amino acid, properties similar to wild-type) [Bowker-Kinley 1999]; G286A (isozyme PDK2, site-directed mutagenesis, mutation of conserved amino acid, no activity, not able to bind ATP but the protein substrate) [Bowker-Kinley 1999]; G319A (isozyme PDK2, site-directed mutagenesis, mutation of conserved amino acid, catalytically active, but very poor binding of ATP) [Bowker-Kinley 1999]; N247A (isozyme PDK2, site-directed mutagenesis, mutation of conserved amino acid, no activity, not able to bind ATP but the protein substrate) [Bowker-Kinley 1999]; construction of PDK4 gene promoter deletion and point mutants for functional analysis, overview [Ma 2005]; E389A (site-directed mutagenesis, the mutant shows unaltered L2 component binding within the pyruvate dehydrogenase complex compared to the wild-type PDHK2) [Tuganova 2007]; F168A (site-directed mutagenesis, the mutant shows altered L2 component binding within the pyruvate dehydrogenase complex compared to the wild-type PDHK2) [Tuganova 2007]; F28A (site-directed mutagenesis, the mutant shows altered L2 component binding within the pyruvate dehydrogenase complex compared to the wild-type PDHK2) [Tuganova 2007]; F31A (site-directed mutagenesis, the mutant shows altered L2 component binding within the pyruvate dehydrogenase complex compared to the wild-type PDHK2) [Tuganova 2007]; F44A (site-directed mutagenesis, the mutant shows altered L2 component binding within the pyruvate dehydrogenase complex compared to the wild-type PDHK2) [Tuganova 2007]; I167A (site-directed mutagenesis, the mutant shows slightly altered L2 component binding within the pyruvate dehydrogenase complex compared to the wild-type PDHK2) [Tuganova 2007]; K17A (site-directed mutagenesis, the mutant shows slightly altered L2 component binding within the pyruvate dehydrogenase complex compared to the wild-type PDHK2) [Tuganova 2007]; K368A (site-directed mutagenesis, the mutant shows altered L2 component binding within the pyruvate dehydrogenase complex compared to the wild-type PDHK2) [Tuganova 2007]; K391A (site-directed mutagenesis, the mutant shows altered L2 component binding within the pyruvate dehydrogenase complex compared to the wild-type PDHK2) [Tuganova 2007]; L160A (site-directed mutagenesis, the mutant shows altered L2 component binding within the pyruvate dehydrogenase complex compared to the wild-type PDHK2) [Tuganova 2007]

Enzyme: EC 2.7.11.2: [pyruvate dehydrogenase (acetyl-transferring)] kinase.
Protein in Rattus norvegicus: studied in [Sheu 1984, Aicher 1999, Roche 2001, Savkur 2005, Tuganova 2007, Roche 2007, Krus 2010, Attia 2011, Hurd 2012, Piao 2013]; two kinases: pyruvate dehydrogenase-intrinsic activity and free pyruvate dehydrogenase kinase; 4.5fold higher specific activity in starved than in fed rats [Priestman 1992]; isozyme PDK2 [Popov 1997]; Pdk1 (Q63065) (isozyme PDK2) [Bowker-Kinley 1999]; female Wistar rats; selective increase in amount of PDHK4 protein in both hyperthyroidism and high-fat feeding; 3 isozymes PDHK1, PDHK2, PDHK4 [Sugden 2000]; isozymes PDK1 and PDK2 [Mann 2000]; 3 isozymes PDHK1, PDHK2, PDHK4 [Korotchkina 2001]; isozyme PDK2, Protein Data Bank: 1JM6 [Steussy 2001]; Pdk1 (Q63065) (isozyme PDK2; Pdk1 (Q63065): isozyme PDK1) [Boulatnikov 2003]; female Wistar rats; isozymes PDK2 and PDK4 [Holness 2003]; 4 different isozymes: PDK1, PDK2, PDK3, PDK4 [Roche 2003]; Pdk1 (Q63065) (from heart) [Popov 1994]; isozymes PDK1, PDK2, PDK3, and PDK4 [Kwon 2004]; Wistar rats, isozymes PDHK1, PDHK2, PDHK3, and PDHK4 [Mayers 2005]; isozymes PDK1, PDK2, and PDK4 [Korotchkina 2004]; male sprague-dawley rats [Ma 2005]; female Sprague-Dawley rats, young and middle-aged Otsuka Long-Evans Tokushima Fatty rats, isozymes PDK2 and PDK4 [Bajotto 2006]; Pdk2 (Q64536) [Klyuyeva 2008]; gene Pdk1 [Newington 2012]

References:
[Sheu 1984] Sheu, K.F.R.; Lai, J.C.K.; Blass, J.P. Properties and regional distribution of pyruvate dehydrogenase kinase in rat brain (1984), J. Neurochem., 42, 230-236.
[Priestman 1992] Priestman, D.A.; Mistry, S.C.; Kerbey, A.L.; Randle, P.J. Purification and partial characterization of rat liver pyruvate dehydrogenase kinase activator protein (free pyruvate dehydrogenase kinase) (1992), FEBS Lett., 308, 83-86.
[Popov 1997] Popov, K.M. Regulation of mammalian pyruvate dehydrogenase kinase (1997), FEBS Lett., 419, 197-200.
[Aicher 1999] Aicher, T.D.; Damon, R.E.; Koletar, J.; Vinluan, C.C.; Brand, L.J.; Gao, J.; Shetty, S.S.; Kaplan, E.L.; Mann, W.R. Triterpene and diterpene inhibitors of pyruvate dehydrogenase kinase (PDK) (1999), Bioorg. Med. Chem. Lett., 9, 2223-2228.
[Bowker-Kinley 1999] Bowker-Kinley, M.; Popov, K.M. Evidence that pyruvate dehydrogenase kinase belongs to the ATPase/kinase superfamily (1999), Biochem. J., 344, 47-53.
[Sugden 2000] Sugden, M.C.; Langdown, M.L.; Harris, R.A.; Holness, M.J. Expression and regulation of pyruvate dehydrogenase kinase isoforms in the developing rat heart and in adulthood: role of thyroid hormone status and lipid supply (2000), Biochem. J., 352, 731-738.
[Mann 2000] Mann, W.R.; Dragland, C.J.; Vinluan, C.C.; Vedananda, T.R.; Bell, P.A.; Aicher, T.D. Diverse mechanisms of inhibition of pyruvate dehydrogenase kinase by structurally distinct inhibitors (2000), Biochim. Biophys. Acta, 1480, 283-292.
[Roche 2001] Roche, T.E.; Baker, J.C.; Yan, X.; Hiromasa, Y.; Gong, X.; Peng, T.; Dong, J.; Turkan, A.; Kasten, S.A. Distinct regulatory properties of pyruvate dehydrogenase kinase and phosphatase isoforms (2001), Prog. Nucleic Acid Res. Mol. Biol., 70, 33-75.
[Korotchkina 2001] Korotchkina, L.G.; Patel, M.S. Site specificity of four pyruvate dehydrogenase kinase isoenzymes toward the three phosphorylation sites of human pyruvate dehydrogenase (2001), J. Biol. Chem., 276, 37223-37229.
[Steussy 2001] Steussy, C.N.; Popov, K.M.; Bowker-Kinley, M.M.; Sloan, R.B., Jr.; Harris, R.A.; Hamilton, J.A. Structure of pyruvate dehydrogenase kinase. Novel folding pattern for a serine protein kinase (2001), J. Biol. Chem., 276, 37443-37450.
[Boulatnikov 2003] Boulatnikov, I.; Popov, K.M. Formation of functional heterodimers by isozymes 1 and 2 of pyruvate dehydrogenase kinase (2003), Biochim. Biophys. Acta, 1645, 183-192.
[Holness 2003] Holness, M.J.; Bulmer, K.; Smith, N.D.; Sugden, M.C. Investigation of potential mechanisms regulating protein expression of hepatic pyruvate dehydrogenase kinase isoforms 2 and 4 by fatty acids and thyroid hormone (2003), Biochem. J., 369, 687-695.
[Roche 2003] Roche, T.E.; Hiromasa, Y.; Turkan, A.; Gong, X.; Peng, T.; Yan, X.; Kasten, S.A.; Bao, H.; Dong, J. Essential roles of lipoyl domains in the activated function and control of pyruvate dehydrogenase kinases and phosphatase isoform 1 (2003), Eur. J. Biochem., 270, 1050-1056.
[Popov 1994] Popov, K.M.; Kedishvili, N.Y.; Zhao, Y.; Shimomura, Y.; Crabb, D.W.; Harris, R.A. Primary structure of pyruvate dehydrogenase kinase establishes a new family of eukaryotic protein kinases (1994), J. Biol. Chem., 268, 26602-26606.
[Kwon 2004] Kwon, H.S.; Harris, R.A. Mechanisms responsible for regulation of pyruvate dehydrogenase kinase 4 gene expression (2004), Adv. Enzyme Regul., 44, 109-121.
[Savkur 2005] Savkur, R.S.; Bramlett, K.S.; Michael, L.F.; Burris, T.P. Regulation of pyruvate dehydrogenase kinase expression by the farnesoid X receptor (2005), Biochem. Biophys. Res. Commun., 329, 391-396.
[Mayers 2005] Mayers, R.M.; Leighton, B.; Kilgour, E. PDH kinase inhibitors: a novel therapy for Type II diabetes? (2005), Biochem. Soc. Trans., 33, 367-370.
[Korotchkina 2004] Korotchkina, L.G.; Sidhu, S.; Patel, M.S. R-lipoic acid inhibits mammalian pyruvate dehydrogenase kinase (2004), Free Radic. Res., 38, 1083-1092.
[Ma 2005] Ma, K.; Zhang, Y.; Elam, M.B.; Cook, G.A.; Park, E.A. Cloning of the rat pyruvate dehydrogenase kinase 4 gene promoter: activation of pyruvate dehydrogenase kinase 4 by the peroxisome proliferator-activated receptor gamma coactivator (2005), J. Biol. Chem., 280, 29525-29532.
[Tuganova 2007] Tuganova, A.; Klyuyeva, A.; Popov, K.M. Recognition of the inner lipoyl-bearing domain of dihydrolipoyl transacetylase and of the blood glucose-lowering compound AZD7545 by pyruvate dehydrogenase kinase 2 (2007), Biochemistry, 46, 8592-8602.
[Roche 2007] Roche, T.E.; Hiromasa, Y. Pyruvate dehydrogenase kinase regulatory mechanisms and inhibition in treating diabetes, heart ischemia, and cancer (2007), Cell. Mol. Life Sci., 64, 830-849.
[Bajotto 2006] Bajotto, G.; Murakami, T.; Nagasaki, M.; Qin, B.; Matsuo, Y.; Maeda, K.; Ohashi, M.; Oshida, Y.; Sato, Y.; Shimomura, Y. Increased expression of hepatic pyruvate dehydrogenase kinases 2 and 4 in young and middle-aged Otsuka Long-Evans Tokushima Fatty rats: induction by elevated levels of free fatty acids (2006), Metab. Clin. Exp., 55, 317-323.
[Klyuyeva 2008] Klyuyeva, A.; Tuganova, A.; Popov, K.M. Allosteric coupling in pyruvate dehydrogenase kinase 2 (2008), Biochemistry, 47, 8358-8366.
[Krus 2010] Krus, U.; Kotova, O.; Spegel, P.; Hallgard, E.; Sharoyko, V.V.; Vedin, A.; Moritz, T.; Sugden, M.C.; Koeck, T.; Mulder, H. Pyruvate dehydrogenase kinase 1 controls mitochondrial metabolism and insulin secretion in INS-1 832/13 clonal beta-cells (2010), Biochem. J., 429, 205-213.
[Attia 2011] Attia, R.R.; Sharma, P.; Janssen, R.C.; Friedman, J.E.; Deng, X.; Lee, J.S.; Elam, M.B.; Cook, G.A.; Park, E.A. Regulation of pyruvate dehydrogenase kinase 4 (PDK4) by CCAAT/enhancer-binding protein beta (C/EBPbeta) (2011), J. Biol. Chem., 286, 23799-23807.
[Hurd 2012] Hurd, T.R.; Collins, Y.; Abakumova, I.; Chouchani, E.T.; Baranowski, B.; Fearnley, I.M.; Prime, T.A.; Murphy, M.P.; James, A.M. Inactivation of pyruvate dehydrogenase kinase 2 by mitochondrial reactive oxygen species (2012), J. Biol. Chem., 287, 35153-35160.
[Newington 2012] Newington, J.T.; Rappon, T.; Albers, S.; Wong, D.Y.; Rylett, R.J.; Cumming, R.C. Overexpression of pyruvate dehydrogenase kinase 1 and lactate dehydrogenase A in nerve cells confers resistance to amyloid beta and other toxins by decreasing mitochondrial respiration and reactive oxygen species production (2012), J. Biol. Chem., 287, 37245-37258.
[Piao 2013] Piao, L.; Sidhu, V.K.; Fang, Y.H.; Ryan, J.J.; Parikh, K.S.; Hong, Z.; Toth, P.T.; Morrow, E.; Kutty, S.; Lopaschuk, G.D.; Archer, S.L. FOXO1-mediated upregulation of pyruvate dehydrogenase kinase-4 (PDK4) decreases glucose oxidation and impairs right ventricular function in pulmonary hypertension: therapeutic benefits of dichloroacetate (2013), J. Mol. Med., 91, 333-346.